ModelSEED biochemistry: compounds

Salmonella enterica serotype O:30 O antigen (Urbana) (cpd46158): formula C157H257N6O76P2R, charge -2; SMILES *O[C@@H]1[C@@H](O[C@H]2[C@H](O)[C@H](O[C@H]3[C@H](O)[C@@H](O)[C@H](O[C@@H]4[C@@H](NC(C)=O)[C@@H](O[C@@H]5[C@@H](O[C@H]6[C@H](O)[C@H](O[C@H]7[C@H](O)[C@@H](O)[C@H](O[C@@H]8[C@@H](NC(C)=O)[C@@H](O[C@@H]9[C@@H](O[C@H]%10[C@H](O)[C@H](O[C@H]%11[C@H](O)[C@@H](O)[C@H](O[C@@H]%12[C@@H](NC(C)=O)[C@@H](OP(=O)([O-])OP(=O)([O-])OC/C=C(/C)CC/C=C(/C)CC/C=C(/C)CC/C=C(/C)CC/C=C(/C)CC/C=C(/C)CC/C=C(/C)CC/C=C(/C)CC/C=C(\C)CC/C=C(\C)CCC=C(C)C)O[C@H](CO)[C@@H]%12O[C@@H]%12O[C@H](CO)[C@H](O)[C@H](O)[C@H]%12O)O[C@@H]%11CO)O[C@@H](C)[C@H]%10O)O[C@H](C)[C@@H](NC(C)=O)[C@@H]9O)O[C@H](CO)[C@@H]8O[C@@H]8O[C@H](CO)[C@H](O)[C@H](O)[C@H]8O)O[C@@H]7CO)O[C@@H](C)[C@H]6O)O[C@H](C)[C@@H](NC(C)=O)[C@@H]5O)O[C@H](CO)[C@@H]4O[C@@H]4O[C@H](CO)[C@H](O)[C@H](O)[C@H]4O)O[C@@H]3CO)O[C@@H](C)[C@H]2O)O[C@H](C)[C@@H](NC(C)=O)[C@@H]1O; synonyms Salmonella enterica group N O antigen (Urbana); alpha-(1->2)-[4-acetamido-4-deoxy-alpha-D-rhamnopyranosyl-(1->3)-alpha-L-fucopyranosyl-(1->4)-beta-D-glucopyranosyl-(1->3)-[beta-D-glucopyranosyl-(1->4)]-N-acetyl-alpha-D-galactosamine]n-diphospho-ditrans,octacis-undecaprenol; alpha-(1->2)-[alpha-D-Rha4NAc-(1->3)-alpha-L-Fuc-(1->4)-beta-D-Glc-(1->3)-[beta-D-Glc-(1->4)]-alpha-D-GalNAc]n-PP-Und; MetaCyc CPD-23914; reaction: CDP-glucose + Escherichia coli serotype O:157 O antigen <=> H+ + CDP + Salmonella enterica serotype O:30 O antigen (Urbana) (rxn58955)
Escherichia coli serotype O:149 O antigen (cpd46160): formula C130H200N6O55P2R, charge -5; SMILES *O[C@@H]1[C@@H](NC(C)=O)[C@H](O[C@@H]2[C@@H](O)[C@H](C)O[C@H](O[C@H]3[C@H](O)[C@@H](NC(C)=O)[C@H](O[C@@H]4[C@@H](NC(C)=O)[C@H](O[C@@H]5[C@@H](O)[C@H](C)O[C@H](O[C@H]6[C@H](O)[C@@H](NC(C)=O)[C@H](O[C@@H]7[C@@H](NC(C)=O)[C@H](O[C@@H]8[C@@H](O)[C@H](C)O[C@H](O[C@H]9[C@H](O)[C@@H](NC(C)=O)[C@@H](OP(=O)([O-])OP(=O)([O-])OC/C=C(/C)CC/C=C(/C)CC/C=C(/C)CC/C=C(/C)CC/C=C(/C)CC/C=C(/C)CC/C=C(/C)CC/C=C(/C)CC/C=C(\C)CC/C=C(\C)CCC=C(C)C)O[C@@H]9CO)[C@@H]8O)O[C@@H]8CO[C@@](C)(C(=O)[O-])O[C@@H]78)O[C@@H]6CO)[C@@H]5O)O[C@@H]5CO[C@@](C)(C(=O)[O-])O[C@@H]45)O[C@@H]3CO)[C@@H]2O)O[C@@H]2CO[C@@](C)(C(=O)[O-])O[C@@H]12; synonyms [->3)-N-acetyl-4,6-pyruvoyl-beta-D-glucosaminyl-(1->3)-beta-L-rhamnopyranosyl-(1->4)-N-acetyl-beta-D-glucosaminyl-(1->]n-N-acetyl-4,6-pyruvoyl-beta-D-glucosaminyl-(1->3)-beta-L-rhamnopyranosyl-(1->4)-N-acetyl-alpha-D-glucosaminyl-diphospho-ditrans,octacis-undecaprenol; [->3)-beta-D-GlcNAc46Pyr-(1->3)-beta-L-Rha-(1->4)-beta-D-GlcNAc-(1->)]n-beta-D-GlcNAc46Pyr-(1->3)-beta-L-Rha-(1->4)-alpha-D-GlcNAc-PP-Und; MetaCyc CPD-24299; reaction: 2 beta-D-GlcNAc46Pyr-(1->3)-beta-L-Rha-(1->4)-alpha-D-GlcNAc-PP-Und <=> H+ + Bactoprenyl diphosphate + Escherichia coli serotype O:149 O antigen (rxn57310)
Escherichia coli serotype O:127 O antigen (cpd46161): formula C151H239N6O70P2R, charge -2; SMILES *O[C@@H]1[C@H](O[C@H]2[C@H](O[C@H]3[C@@H](O)[C@@H](CO)O[C@H](O[C@H]4[C@@H](O)[C@@H](CO)O[C@H](O[C@@H]5[C@H](O[C@H]6[C@H](O[C@H]7[C@@H](O)[C@@H](CO)O[C@H](O[C@H]8[C@@H](O)[C@@H](CO)O[C@H](O[C@@H]9[C@H](O[C@H]%10[C@H](O[C@H]%11[C@@H](O)[C@@H](CO)O[C@H](O[C@H]%12[C@@H](O)[C@@H](CO)O[C@H](OP(=O)([O-])OP(=O)([O-])OC/C=C(/C)CC/C=C(/C)CC/C=C(/C)CC/C=C(/C)CC/C=C(/C)CC/C=C(/C)CC/C=C(/C)CC/C=C(/C)CC/C=C(/C)CC/C=C(/C)CCC=C(C)C)[C@@H]%12NC(C)=O)[C@@H]%11NC(C)=O)O[C@H](CO)[C@H](O)[C@@H]%10O)O[C@@H](C)[C@@H](OC(C)=O)[C@H]9OC(C)=O)[C@@H]8NC(C)=O)[C@@H]7NC(C)=O)O[C@H](CO)[C@H](O)[C@@H]6O)O[C@@H](C)[C@@H](OC(C)=O)[C@H]5OC(C)=O)[C@@H]4NC(C)=O)[C@@H]3NC(C)=O)O[C@H](CO)[C@H](O)[C@@H]2O)O[C@@H](C)[C@@H](OC(C)=O)[C@H]1OC(C)=O; synonyms alpha-(1->2)-[3,4-diacetyl-alpha-L-Fuc-(1->2)-beta-D-Gal-(1->3)-alpha-D-GalNAc-(1->3)-alpha-D-GalNAc]n-PP-undecaprenol; alpha-(1->2)-[3,4-diacetyl-alpha-L-fucopyranosyl-(1->2)-beta-D-galactopyranosyl-(1->3)-N-acetyl-alpha-D-galactosaminyl-(1->3)-N-acetyl-alpha-D-galactosaminyl]n-diphospho-ditrans,octacis-undecaprenol; MetaCyc CPD-24146; reaction: 2 3,4-diacetyl-alpha-L-Fuc-(1->2)-beta-D-Gal-(1->3)-alpha-D-GalNAc-(1->3)-alpha-D-GalNAc-PP-Und <=> H+ + Bactoprenyl diphosphate + Escherichia coli serotype O:127 O antigen (rxn57407)
Escherichia coli serotype O:85 O antigen (cpd46162): formula C157H257N6O82P2R, charge -2; SMILES *O[C@H]1[C@@H](O[C@H]2[C@H](O)[C@@H](CO)O[C@@H](OC[C@@H](O)[C@@H]3O[C@@H](O[C@H]4[C@H](O)[C@@H](CO)O[C@@H](O[C@H]5[C@@H](O[C@H]6[C@H](O)[C@@H](CO)O[C@@H](OC[C@@H](O)[C@@H]7O[C@@H](O[C@H]8[C@H](O)[C@@H](CO)O[C@@H](O[C@H]9[C@@H](O[C@H]%10[C@H](O)[C@@H](CO)O[C@@H](OC[C@@H](O)[C@@H]%11O[C@@H](O[C@H]%12[C@H](O)[C@@H](CO)O[C@H](OP(=O)([O-])OP(=O)([O-])OC/C=C(/C)CC/C=C(/C)CC/C=C(/C)CC/C=C(/C)CC/C=C(/C)CC/C=C(/C)CC/C=C(/C)CC/C=C(/C)CC/C=C(\C)CC/C=C(\C)CCC=C(C)C)[C@@H]%12NC(C)=O)[C@H](O)[C@H]%11O)[C@H]%10NC(C)=O)O[C@H](CO)[C@H](O[C@H]%10O[C@@H]([C@H](O)CO)[C@H](O)[C@H]%10O)[C@@H]9O)[C@@H]8NC(C)=O)[C@H](O)[C@H]7O)[C@H]6NC(C)=O)O[C@H](CO)[C@H](O[C@H]6O[C@@H]([C@H](O)CO)[C@H](O)[C@H]6O)[C@@H]5O)[C@@H]4NC(C)=O)[C@H](O)[C@H]3O)[C@H]2NC(C)=O)O[C@H](CO)[C@H](O[C@H]2O[C@@H]([C@H](O)CO)[C@H](O)[C@H]2O)[C@@H]1O; synonyms beta(1->2)[alpha-D-galactofuranosylf-(1->4)-alpha-D-galactopyranosyl-(1->3)-N-acetyl-beta-D-mannosaminyl-(1->6)-beta-D-galactofuranosyl-(1->3)-N-acetyl-beta-D-glucosaminyl]n-diphospho-ditrans,octacis-undecaprenol; beta(1->2)[beta-D-Galf-(1->4)-alpha-D-Gal-(1->3)-beta-D-ManNAc-(1->6)-beta-D-Galf-(1->3)-alpha-D-GlcNAc]n-diphospho-ditrans,octacis-undecaprenol; MetaCyc CPD-24041; reaction: 2 alpha-D-Galf-(1->4)-alpha-D-Gal-(1->3)-beta-D-ManNAc-(1->6)-beta-D-Galf-(1->3)-alpha-D-GlcNAc-PP-Und <=> H+ + Bactoprenyl diphosphate + Escherichia coli serotype O:85 O antigen (rxn57234)
Escherichia coli serotype O:152 O antigen (cpd46164): formula C157H257N6O88P5R, charge -5; SMILES *O[C@@H]1[C@@H](NC(C)=O)[C@@H](OP(=O)([O-])OC[C@H]2O[C@H](O[C@H]3[C@H](O[C@H]4[C@H](O)[C@@H](CO)O[C@H](O[C@@H]5[C@@H](NC(C)=O)[C@@H](OP(=O)([O-])OC[C@H]6O[C@H](O[C@H]7[C@H](O[C@H]8[C@H](O)[C@@H](CO)O[C@H](O[C@@H]9[C@@H](NC(C)=O)[C@@H](OP(=O)([O-])OC[C@H]%10O[C@H](O[C@H]%11[C@H](O[C@H]%12[C@H](O)[C@@H](CO)O[C@H](OP(=O)([O-])OP(=O)([O-])OC/C=C(/C)CC/C=C(/C)CC/C=C(/C)CC/C=C(/C)CC/C=C(/C)CC/C=C(/C)CC/C=C(/C)CC/C=C(/C)CC/C=C(\C)CC/C=C(\C)CCC=C(C)C)[C@@H]%12NC(C)=O)O[C@H](CO)[C@@H](O)[C@@H]%11O)[C@H](O)[C@@H](O)[C@@H]%10O)O[C@H](CO)[C@H]9O[C@H]9O[C@@H](C)[C@H](O)[C@@H](O)[C@H]9O)[C@@H]8NC(C)=O)O[C@H](CO)[C@@H](O)[C@@H]7O)[C@H](O)[C@@H](O)[C@@H]6O)O[C@H](CO)[C@H]5O[C@H]5O[C@@H](C)[C@H](O)[C@@H](O)[C@H]5O)[C@@H]4NC(C)=O)O[C@H](CO)[C@@H](O)[C@@H]3O)[C@H](O)[C@@H](O)[C@@H]2O)O[C@H](CO)[C@H]1O[C@H]1O[C@@H](C)[C@H](O)[C@@H](O)[C@H]1O; synonyms beta-L-Rha-(1->4)-alpha-D-GlcNAc-(1->P->6)-alpha-D-Glc-(1->2)-beta-D-Glc-(1->3)-alpha-D-GlcNAc-PP-Und; beta-L-rhamnopyranosyl-(1->4)-N-acetyl-alpha-D-glucosaminyl-(1->phosphoryl->6)-alpha-D-glucopyranosyl-(1->2)-beta-D-glucopyranosyl-(1->3)-N-acetyl-alpha-D-glucosaminyl-diphospho-ditrans,octacis-undecaprenol; MetaCyc CPD-24125; reaction: 2 beta-L-Rha-(1->4)-alpha-D-GlcNAc-(1->P->6)-alpha-D-Glc-(1->2)-beta-D-Glc-(1->3)-alpha-D-GlcNAc-PP-Und <=> H+ + Bactoprenyl diphosphate + Escherichia coli serotype O:152 O antigen (rxn57203)
Salmonella enterica serotype O:4,27 O antigen (cpd46165): formula C127H210O58P2, charge -2, mass 2726.968; SMILES CC(C)=CCC/C(C)=C/CC/C(C)=C/CC/C(C)=C\CC/C(C)=C\CC/C(C)=C\CC/C(C)=C\CC/C(C)=C\CC/C(C)=C\CC/C(C)=C\CC/C(C)=C\COP(=O)([O-])OP(=O)([O-])O[C@H]1O[C@H](CO)[C@H](O)[C@H](O[C@@H]2O[C@@H](C)[C@H](O[C@H]3O[C@H](CO[C@H]4O[C@H](CO)[C@H](O)[C@H](O[C@@H]5O[C@@H](C)[C@H](O[C@@H]6O[C@H](CO[C@H]7O[C@H](CO)[C@H](O)[C@H](O[C@@H]8O[C@@H](C)[C@H](O[C@H]9O[C@H](CO)[C@@H](O)[C@H](O[C@H]%10O[C@H](C)[C@H](O)C[C@H]%10O)[C@@H]9O)[C@@H](O)[C@H]8O)[C@H]7O)[C@@H](O)[C@H](O[C@H]7O[C@H](C)[C@H](O)C[C@H]7O)[C@@H]6O)[C@@H](O)[C@H]5O)[C@H]4O)[C@@H](O)[C@H](O[C@H]4O[C@H](C)[C@H](O)C[C@H]4O)[C@@H]3O)[C@@H](O)[C@H]2O)[C@H]1O; InChIKey DJNYAXWJRTUWFN-AGXMCIPGSA-L; synonyms Salmonella enterica group B2 O antigen; alpha(1->6){[alpha-Abe-(1->3)]-alpha-D-Man-(1->4)-alpha-L-Rha-(1->3)-alpha-D-Gal}-PP-Und; alpha(1->6){[alpha-D-abequopyranosyl-(1->3)]-alpha-D-mannopyranosyl-(1->4)-alpha-L-rhamnopyranosyl-(1->3)-alpha-D-galactopyranosyl}-diphospholipid; MetaCyc CPD-24018; reaction: 2 D-Abequosyl-D-mannosyl-rhamnosyl-D-galactose-1-diphospholipid => H+ + Bactoprenyl diphosphate + Salmonella enterica serotype O:4,27 O antigen (rxn58892)
5alpha-cholanate (cpd46166): formula C24H39O2, charge -1, mass 359.571; SMILES C[C@H](CCC(=O)[O-])[C@H]1CC[C@H]2[C@@H]3CC[C@H]4CCCC[C@]4(C)[C@H]3CC[C@]12C; InChIKey RPKLZQLYODPWTM-NIRKWIOJSA-M; synonyms 5alpha-cholan-24-oate; 5alpha-cholanic acid; allocholanate; allocholanic acid; MetaCyc CPD-23241
Escherichia coli serotype O:51/Salmonella enterica serotype O:57 O antigen (cpd46167): formula C157H257N6O76P2R, charge -2; SMILES *O[C@H]1[C@H](O)[C@@H](CO)O[C@@H](O[C@H]2[C@H](O[C@H]3[C@H](O[C@H]4[C@H](O)[C@@H](O)[C@@H](O[C@H]5[C@@H](O)[C@@H](CO)O[C@@H](O[C@H]6[C@H](O)[C@@H](CO)O[C@@H](O[C@H]7[C@H](O[C@H]8[C@H](O[C@H]9[C@H](O)[C@@H](O)[C@@H](O[C@H]%10[C@@H](O)[C@@H](CO)O[C@@H](O[C@H]%11[C@H](O)[C@@H](CO)O[C@@H](O[C@H]%12[C@H](O[C@H]%13[C@H](O[C@H]%14[C@H](O)[C@@H](O)[C@@H](O[C@H]%15[C@@H](O)[C@@H](CO)O[C@H](OP(=O)([O-])OP(=O)([O-])OC/C=C(/C)CC/C=C(/C)CC/C=C(/C)CC/C=C(/C)CC/C=C(/C)CC/C=C(/C)CC/C=C(/C)CC/C=C(/C)CC/C=C(\C)CC/C=C(\C)CCC=C(C)C)[C@@H]%15NC(C)=O)O[C@@H]%14CO)O[C@@H](C)[C@H](O)[C@H]%13O)O[C@@H](C)[C@H](O)[C@H]%12O)[C@@H]%11NC(C)=O)[C@@H]%10NC(C)=O)O[C@@H]9CO)O[C@@H](C)[C@H](O)[C@H]8O)O[C@@H](C)[C@H](O)[C@H]7O)[C@@H]6NC(C)=O)[C@@H]5NC(C)=O)O[C@@H]4CO)O[C@@H](C)[C@H](O)[C@H]3O)O[C@@H](C)[C@H](O)[C@H]2O)[C@@H]1NC(C)=O; synonyms beta-(1->3)-[N-acetyl-beta-D-glucosaminyl-(1->2)-alpha-L-rhamnopyranosyl-(1->2)-alpha-L-rhamnopyranosyl-(1->4)-alpha-D-glucopyranosyl-(1->3)-N-acetyl-beta-D-galactosaminyl]n-diphospho-ditrans,octacis-undecaprenol; beta-(1->3)-[beta-D-GlcNAc-(1->2)-alpha-L-Rha-(1->2)-alpha-L-Rha-(1->4)-alpha-D-Glc-(1->3)-beta-D-GalNAc]n-PP-Und; MetaCyc CPD-24194; reaction: 2 beta-D-GlcNAc-(1->2)-alpha-L-Rha-(1->2)-alpha-L-Rha-(1->4)-alpha-D-Glc-(1->3)-alpha-D-GalNAc-PP-Und <=> H+ + Bactoprenyl diphosphate + Escherichia coli serotype O:51/Salmonella enterica serotype O:57 O antigen (rxn59076)
Escherichia coli serotype O:111/Salmonella enterica serotype O:35 O antigen (cpd46168): formula C151H248N3O70P2R, charge -2; SMILES *O[C@H]1[C@H](O[C@H]2O[C@@H](C)[C@@H](O)C[C@@H]2O)[C@@H](O)[C@@H](O[C@@H]2[C@H](O)[C@@H](O)[C@@H](O[C@H]3[C@H](O)[C@@H](CO)O[C@@H](O[C@H]4[C@H](O[C@H]5O[C@@H](C)[C@@H](O)C[C@@H]5O)[C@@H](O)[C@@H](O[C@@H]5[C@H](O)[C@@H](O)[C@@H](O[C@H]6[C@H](O)[C@@H](CO)O[C@@H](O[C@H]7[C@H](O[C@H]8O[C@@H](C)[C@@H](O)C[C@@H]8O)[C@@H](O)[C@@H](O[C@@H]8[C@H](O)[C@@H](O)[C@@H](O[C@H]9[C@H](O)[C@@H](CO)O[C@H](OP(=O)([O-])OP(=O)([O-])OC/C=C(/C)CC/C=C(/C)CC/C=C(/C)CC/C=C(/C)CC/C=C(/C)CC/C=C(/C)CC/C=C(/C)CC/C=C(/C)CC/C=C(\C)CC/C=C(\C)CCC=C(C)C)[C@@H]9NC(C)=O)O[C@@H]8CO)O[C@@H]7CO[C@H]7O[C@@H](C)[C@@H](O)C[C@@H]7O)[C@@H]6NC(C)=O)O[C@@H]5CO)O[C@@H]4CO[C@H]4O[C@@H](C)[C@@H](O)C[C@@H]4O)[C@@H]3NC(C)=O)O[C@@H]2CO)O[C@@H]1CO[C@H]1O[C@@H](C)[C@@H](O)C[C@@H]1O; synonyms Escherichia coli serotype O:111 O antigen; Salmonella enterica serotype O:35 O antigen; beta(1->4){[alpha-D-Col-(1->3)]-[alpha-D-Col-(1->6)-]-alpha-D-Glc-(1->4)-alpha-D-Gal-(1->3)-alpha-D-GlcNAc}n-diphospho-ditrans,octacis-undecaprenol; beta(1->4){[alpha-D-colitosyl-(1->3)]-[alpha-D-colitosyl-(1->6)-]-alpha-D-glucopyranosyl-(1->4)-alpha-D-galactopyranosyl-(1->3)-N-acetyl-alpha-D-glucosaminyl}n-diphospho-ditrans,octacis-undecaprenol; MetaCyc CPD-24109; reaction: 2 alpha-D-Col-(1->3)-[alpha-D-Col-(1->6)-]-alpha-D-Glc-(1->4)-alpha-D-Gal-(1->3)-alpha-D-GlcNAc-PP-Und <=> H+ + Bactoprenyl diphosphate + Escherichia coli serotype O:111/Salmonella enterica serotype O:35 O antigen (rxn58438)